SGC alpha (Soluble Guanylate cyclase alpha (A2, A3) subunit (NO receptor)
Signalling relations curated in SPIKE. Organism: Homo sapiens.
The receptor is composed of one alpha and one beta subunits

Family with members: GUCY1A2, GUCY1A1